UMP biosynthesis via salvage pathway in Bifidobacterium adolescentis (strain ATCC 15703 / DSM 20083 / NCTC 11814 / E194a)

Class: Pyrimidine metabolism

Sub-pathway: UMP from uracil
Step 1 of 1: Uracil phosphoribosyltransferase, gene upp (BAD_0124), UniProt A0ZZM2, EC 2.4.2.9
  UMP + diphosphate = 5-phospho-alpha-D-ribose 1-diphosphate + uracil [RHEA:13017]
  Cofactors: Mg(2+)
  Regulation: Allosterically activated by GTP.
  Function: Catalyzes the conversion of uracil and 5-phospho-alpha-D-ribose 1-diphosphate (PRPP) to UMP and diphosphate.
  Evidence for the pathway: by sequence model
